Organism: Homo sapiens
Location: Nucleus
General function: Involved in GTPase activity
Specific function: Component of the U5 snRNP complex required for pre-mRNA splicing
Domains: GTP_EFTU (PF00009), GTP_EFTU_D2 (PF03144), EFG_C (PF00679), EFG_IV (PF03764)

## Associated metabolites
Guanosine triphosphate

## Gene Ontology
Function: binding; nucleoside-triphosphatase activity; guanyl nucleotide binding; guanyl ribonucleotide binding; gtp binding; gtpase activity; nucleotide binding; catalytic activity; hydrolase activity; hydrolase activity, acting on acid anhydrides; hydrolase activity, acting on acid anhydrides, in phosphorus-containing anhydrides; pyrophosphatase activity; purine nucleotide binding

## References
PMID 15489334, PMID 19690332, PMID 15302935, PMID 17081983, PMID 19413330, PMID 17525332, PMID 7584026, PMID 11991638, PMID 9233818, PMID 9774689

Protein: 116 kDa U5 small nuclear ribonucleoprotein component (gene EFTUD2, UniProt Q15029, HMDBP08614, locus 17q21.31); also called Elongation factor Tu GTP-binding domain-containing protein 2, SNU114 homolog, U5 snRNP-specific protein, 116 kDa, U5-116 kDa, hSNU114